EC 3.1.3.99: IMP-specific 5'-nucleotidase

Class: Hydrolases (EC 3.-.-.-) > Acting on ester bonds (EC 3.1.-.-) > Phosphoric monoester hydrolases (EC 3.1.3.-)
Reaction catalysed:
- IMP + H2O = inosine + phosphate
Rhea reactions: IMP + H2O = inosine + phosphate (RHEA:27718)
Comments:
- The enzyme, isolated from the yeast Saccharomyces cerevisiae, is highly specific for inosine 5'-phosphate, and has no detectable activity with other purine and pyrimidine nucleotides.
Cofactors recorded on its proteins: Mg(2+) (23), Zn(2+) (4)

Swiss-Prot proteins (27 in 21 organisms):
- Aspergillus fumigatus (strain ATCC MYA-4609 / CBS 101355 / FGSC A1100 / Af293) (Neosartorya fumigata): isn1 (Q4W9B9)
- Aspergillus nidulans (strain FGSC A4 / ATCC 38163 / CBS 112.46 / NRRL 194 / M139) (Emericella nidulans): isn1 (Q5B8A8)
- Bos taurus (Bovine): NT5C2 (O46411), NT5E (Q05927)
- Candida albicans (strain SC5314 / ATCC MYA-2876) (Yeast): ISN1 (Q5A8X9)
- Candida glabrata (strain ATCC 2001 / BCRC 20586 / JCM 3761 / NBRC 0622 / NRRL Y-65 / CBS 138) (Yeast) (Nakaseomyces glabratus): ISN1 (Q6FLD4)
- Debaryomyces hansenii (strain ATCC 36239 / CBS 767 / BCRC 21394 / JCM 1990 / NBRC 0083 / IGC 2968) (Yeast) (Torulaspora hansenii): ISN1 (Q6BIV1)
- Eremothecium gossypii (strain ATCC 10895 / CBS 109.51 / FGSC 9923 / NRRL Y-1056) (Yeast) (Ashbya gossypii): ISN1 (Q75EG6)
- Gallus gallus (Chicken): NT5C2 (Q5ZIZ4)
- Gibberella zeae (strain ATCC MYA-4620 / CBS 123657 / FGSC 9075 / NRRL 31084 / PH-1) (Wheat head blight fungus) (Fusarium graminearum): ISN1 (Q4HTS9)
- Homo sapiens (Human): NT5C1A (Q9BXI3), NT5C2 (P49902), NT5E (P21589)
- Kluyveromyces lactis (strain ATCC 8585 / CBS 2359 / DSM 70799 / NBRC 1267 / NRRL Y-1140 / WM37) (Yeast) (Candida sphaerica): ISN1 (Q6CY84)
- Mus musculus (Mouse): Nt5c1a (A3KFX0), Nt5c2 (Q3V1L4), Nt5e (Q61503)
- Neurospora crassa (strain ATCC 24698 / 74-OR23-1A / CBS 708.71 / DSM 1257 / FGSC 987): isn-1 (Q7SDZ1)
- Plasmodium falciparum (isolate 3D7): ISN1 (A0A144A134)
- Pongo abelii (Sumatran orangutan) (Pongo pygmaeus abelii): NT5C2 (Q5RA22)
- Rattus norvegicus (Rat): Nt5c2 (D3ZMY7), Nt5e (P21588)
- Saccharomyces cerevisiae (strain ATCC 204508 / S288c) (Baker's yeast): ISN1 (Q99312)
- Schizosaccharomyces pombe (strain 972 / ATCC 24843) (Fission yeast): isn1 (O14349)
- Xenopus laevis (African clawed frog): nt5c2 (Q6DKB0)
- Xenopus tropicalis (Western clawed frog) (Silurana tropicalis): nt5c2 (Q5EBF1)
- Yarrowia lipolytica (strain CLIB 122 / E 150) (Yeast) (Candida lipolytica): ISN1 (Q6C673)
